One subsystem of Haecon_GEMv05, a genome-scale metabolic model of Haemonchus contortus: 23 reactions and 15 genes.

reaction | equation | compartment | EC | gene rule | PMID
chitobiose N-acetylglucosaminohydrolase | chitobiose + H2O → 2 N-acetylglucosamine | lysosome | 3.2.1.52 | V3C99_014236 or V3C99_014237 | 10481922, 2423070, 6219664, 758959
UDP-D-glucuronate carboxy-lyase (UDP-D-xylose-forming) | H+ + UDP-glucuronate → CO2 + UDP-xylose | endoplasmic reticulum | 4.1.1.35 | V3C99_006636 | 11877387
ATP:D-glucosamine 6-phosphotransferase | ATP + glucosamine → ADP + glucosamine-6-phosphate + H+ | cytosol | 2.7.1.1 | V3C99_005244 or V3C99_005245 or V3C99_007431 | 16906315, 7061426, 7150652, 8717435
D-glucosamine-6-phosphate aminohydrolase (ketol isomerizing) | glucosamine-6-phosphate + H2O → fructose-6-phosphate + H+ + NH3 | cytosol | 3.5.99.6 | V3C99_001028 | 10481053, 12965206, 14484386, 7577655
L-glutamine:D-fructose-6-phosphate isomerase (deaminating) | fructose-6-phosphate + glutamine → glucosamine-6-phosphate + glutamate | cytosol | 2.6.1.16 | V3C99_009819 | 10806197, 1247594
acetyl-CoA:D-glucosamine-6-phosphate N-acetyltransferase | acetyl-CoA + glucosamine-6-phosphate → CoA + H+ + N-acetylglucosamine-6-phosphate | cytosol | 2.3.1.4 | V3C99_013206 or V3C99_013207 | 10777580, 13428743, 2390284
N-Acetyl-D-glucosamine-6-phosphate amidohydrolase | H2O + N-acetylglucosamine-6-phosphate → acetate + glucosamine-6-phosphate | cytosol | 3.5.1.25 | V3C99_003090 | -
MAR04631 | N-acetylglucosamine-6-phosphate → N-acetylglucosamine-1-phosphate | cytosol | 5.4.2.3 | V3C99_008305 | 11004509, 1149741
MAR04158 | H+ + N-acetylglucosamine-1-phosphate + UTP → PPi + UDP-N-acetylglucosamine | cytosol | 2.7.7.23 | V3C99_008668 | 6303311
UDP-N-acetyl-D-glucosamine 4-epimerase | UDP-N-acetyl-D-galactosamine ⇌ UDP-N-acetylglucosamine | cytosol | 5.1.3.7 | V3C99_004030 | 11841944, 2820646, 656081
N-acetylneuraminate,ferrocytochrome-b5:oxygen oxidoreductase (N-acetyl-hydroxylating) | H+ + N-acetylneuraminate + NADH + O2 → H2O + NAD+ + neungc | cytosol | 1.14.18.2 | - | 11522391, 12192086
CMP-N-acetylneuraminate,ferrocytochrome-b5:oxygen oxidoreductase (N-acetyl-hydroxylating) | CMP-neuNGc + H2O + NAD+ → CMP-N-acetylneuraminate + H+ + NADH + O2 | cytosol | 1.14.18.2 | - | 11211935, 2249689, 8112313
MAR04534 | CMP-neuNGc + H2O + NADP+ → CMP-N-acetylneuraminate + H+ + NADPH + O2 | cytosol | 1.14.18.2 | - | 10052592, 1964451, 2249689
dTTP:alpha-D-glucose-1-phosphate thymidylyltransferase | dTTP + glucose-1-phosphate + H+ → dTDP-glucose + PPi | cytosol | - | - | -
dTDPglucose 4,6-hydro-lyase | dTDP-glucose → 4,6-dideoxy-4-oxo-dTDP-D-glucose + H2O | cytosol | 4.2.1.46 | V3C99_019004 | -
dTDP-4-dehydro-6-deoxy-alpha-D-glucose 3,5-epimerase | 4,6-dideoxy-4-oxo-dTDP-D-glucose → dTDP-4-dehydro-6-deoxy-L-mannose | cytosol | - | - | -
dTDP-beta-L-rhamnose:NADP+ 4-oxidoreductase | dTDP-4-dehydro-6-deoxy-L-mannose + H+ + NADPH → dTDP-6-deoxy-L-mannose + NADP+ | cytosol | - | - | -
dTDPglucose 4-epimerase | dTDP-galactose ⇌ dTDP-glucose | cytosol | 5.1.3.2 | V3C99_004030 | -
MAR08366 | ATP + N-acetylgalactosamine → ADP + H+ + N-acetylgalactosamine-1-phosphate | cytosol | - | - | -
UTP:N-acetyl-alpha-D-galactosamine-1-phosphate uridylyltransferase | H+ + N-acetylgalactosamine-1-phosphate + UTP → PPi + UDP-N-acetyl-D-galactosamine | cytosol | - | - | -
MAR08367 | ITP + N-acetylgalactosamine → H+ + IDP + N-acetylgalactosamine-1-phosphate | cytosol | - | - | -
MAR08372 | 3-deoxy-D-glycero-D-galacto-2-nonulosonic acid-9-phosphate + H2O → 3-deoxy-D-glycero-D-galacto-2-nonulosonic acid + Pi | cytosol | - | - | -
UDP-D-glucuronate carboxy-lyase (UDP-D-xylose-forming) | H+ + UDP-glucuronate → CO2 + UDP-xylose | Golgi apparatus | 4.1.1.35 | V3C99_006636 | -

Genes: V3C99_014236, V3C99_014237, V3C99_006636, V3C99_008668, V3C99_004030, V3C99_001028, V3C99_009819, V3C99_005244, V3C99_005245, V3C99_007431, V3C99_013206, V3C99_013207, V3C99_003090, V3C99_008305, V3C99_019004

Subsystem: Amino sugar and nucleotide sugar metabolism